PpGpp biosynthesis in Shigella dysenteriae serotype 1 (strain Sd197)

Class: Purine metabolism

Sub-pathway: ppGpp from GTP
Step 2 of 2: Guanosine-5'-triphosphate,3'-diphosphate pyrophosphatase, gene gppA (SDY_3970), UniProt Q329V7, EC 3.6.1.40
  guanosine 3'-diphosphate 5'-triphosphate + H2O = guanosine 3',5'-bis(diphosphate) + phosphate + H(+) [RHEA:13073]
  Function: Catalyzes the conversion of pppGpp to ppGpp. Guanosine pentaphosphate (pppGpp) is a cytoplasmic signaling molecule which together with ppGpp controls the 'stringent response', an adaptive process that allows bacteria to respond to amino acid starvation, resulting in the coordinated regulation of numerous cellular activities.
  Evidence for the pathway: by sequence model
